Regulated entity: SLC9A3R1
Type: protein
Organism: Homo sapiens
Identifier: O14745
Protein name: Na(+)/H(+) exchange regulatory cofactor NHE-RF1

Curated causal relations that act on it:
1. RPS6KA1 (Ribosomal protein S6 kinase alpha-1) up-regulates the activity of SLC9A3R1 by phosphorylation at Thr156 (ELRPRLCtMKKGPSG).
  Evidence (PMID 26862730; Homo sapiens): In summary, these results demonstrate that Ras-RSK1 signaling promotes nuclear localization of EBP50. Specifically, RSK1 phosphorylates EBP50 at threonine 156 (T156) residue in a cell cycle dependent manner, which is important for nuclear translocation of EBP50 to facilitate cellular proliferation and transformation.
2. CDK1 (Cyclin-dependent kinase 1) down-regulates the activity of SLC9A3R1 by phosphorylation at Ser280 (LAEAALEsPRPALVR).
  Evidence (PMID 20937695; Homo sapiens): During the early stages of mitosis in HeLa cells, Cdc2 phosphorylates EBP50 on serine residues 280 and 302. Phosphorylation by Cdc2 inhibits EBP50's role in forming microvilli in interphase but not mitotic cells. (A) Results from scoring JEG-3 cells for the presence of microvilli; error bars indicate mean ± SD. (B) Representative images from the microvillar rescue assay.
3. GRK6 (G protein-coupled receptor kinase 6) down-regulates the activity of SLC9A3R1 by phosphorylation at Ser290 (PALVRSAsSDTSEEL).
  Evidence (PMID 10446210; Homo sapiens): GRK6A phosphorylates NHERF on Ser289, the primary site of constitutive phosphorylation of NHERF in HEK-293 cells. The interaction of NHERF and NHE3 is mediated by the region of NHERF encompassing the second PDZ domain and the tail (25), and it is therefore reasonable that phosphorylation of the serine-rich stretch in the center of this region (including Ser289) might affect the physical interaction of NHERF with NHE3.